Protein: Ppargc1a (PPARG coactivator 1 alpha)
Species: Rattus norvegicus
Database: PhosphoSitePlus regulatory sites
Protein type: Nuclear receptor co-regulator; Transcription, coactivator/corepressor
UniProt: Q9QYK2

Modified sites with a known effect (1):
- S569 phosphorylation: RMRSRSRsFSRHRSC | function: acetylation; activity, inhibited | process: transcription, altered | PMID 19940161
